MNXR206410: reaction in the MetaNetX namespace

Reaction: (R)-pantothenate (MNXM1371612) [side 1] + H(+) (MNXM1) [side 1] + ADP (MNXM40333) [side 1] + phosphate (MNXM9) [side 1] = (R)-pantothenate (MNXM1371612) [side 2] + ATP (MNXM3) [side 1] + H2O (WATER) [side 1]
Mass and charge balanced. Transport between compartments.

The same reaction in each source database:
- VMH PNTOabc: Water [cytosol] + ATP [cytosol] + (R)-Pantothenate [extracellular] => h [cytosol] + ADP [cytosol] + hydrogenphosphate [cytosol] + (R)-Pantothenate [cytosol]
- VMH PNTOabcpp: Water [cytosol] + ATP [cytosol] + (R)-Pantothenate [periplasm] => h [cytosol] + ADP [cytosol] + hydrogenphosphate [cytosol] + (R)-Pantothenate [cytosol]
